Reaction: 2 coniferyl alcohol radical + 2 H2O = H2O2 + 2 (E)-coniferol
Mass and charge balanced.
Compounds:
- coniferyl alcohol radical (MNXM1106916; metacycM:CPD-18761), C10H11O3, charge 0, SMILES COC1=C/C(=C/[CH]CO)C=CC1=O
- H2O (WATER; mnx:WATER), H2O, charge 0, SMILES [H]O[H]
- H2O2 (MNXM732620; chebi:16240), H2O2, charge 0, SMILES [H]OO[H]
- (E)-coniferol (MNXM880; chebi:17745), C10H12O3, charge 0, SMILES COC1=CC(/C=C/CO)=CC=C1O

The same reaction in each source database:
- MetaCyc: 2 coniferyl alcohol + hydrogen peroxide => 2 coniferyl alcohol radical + 2 H2O
- ModelSEED: H2O2 + 2 Coniferol = 2 H2O + 2 coniferyl alcohol radical

Names: peroxidase
EC numbers: 1.11.1.7 (peroxidase)
Source identifiers: MetaCyc RXN-17352, ModelSEED rxn42531
MetaNetX MNXR191670
